Gomphrenin-I (cpd05451) in ModelSEED biochemistry

formula C24H25N2O13, charge -1, mass 548.0; SMILES O=C([O-])C1=CC(=CC=[N+]2c3cc(O[C@@H]4O[C@H](CO)[C@@H](O)[C@H](O)[C@H]4O)c(O)cc3C[C@H]2C(=O)[O-])C[C@@H](C(=O)[O-])[NH2+]1; InChIKey YUDKHXMQDKVDGU-FMOSSLLZSA-M

Synonyms: gomphrenin I

KEGG C08544; MetaCyc CPD-8655

Formed in:
- UDP-glucose + Betanidin => UDP + H+ + Gomphrenin-I (rxn13960, EC 2.4.1.-)
- Betanidin + UDP-GLUCOSE => UDP + H+ + Gomphrenin-I (rxn24957, EC 2.4.1.-)